Fgf1
Organism: Mus musculus
Protein name: Fibroblast growth factor 1

Receptors in cell-cell communication lists:
- Fgfr1 (Fibroblast growth factor receptor 1): listed by Baccin 2020, Cain 2020, CellChatDB v2, CellTalkDB, ConnectomeDB2025, Ding 2016, LIANA mouse consensus, NicheNet v1, OmniPath ligrecextra, Skelly 2018, Yuzwa 2016; FGF signalling; secreted signaling; stimulation; GrowthFactor; secreted ligand; curators' verdict: correct; PMID 4393358, 23403721, 10336501, 11032250, 16597617, 22442730, 24509440, 8663044, 8756477, 1722683, 22244757, 1383494, 18441324, 10830168, 18261743, 11030354, 18940940, 16189514, 7730326, 14613973, 25241761, 1709094, 21071413, 33961781, 1309595, 25772309, 8321198, 9624181, 23597563, 8576175, 11714710, 1697263, 28769084, 8692946, 22955284, 10748122, 23331499, 22057274
- Fgfr2 (Fibroblast growth factor receptor 2): listed by Baccin 2020, Cain 2020, CellChatDB v2, CellTalkDB, ConnectomeDB2025, Ding 2016, LIANA mouse consensus, NicheNet v1, Skelly 2018, Yuzwa 2016; FGF signalling; secreted signaling; inferred from the human pair; GrowthFactor; secreted ligand; curators' verdict: correct; PMID 4393358, 16597617, 10618369, 11069186, 14732692
- Fgfr3 (Fibroblast growth factor receptor 3): listed by Baccin 2020, Cain 2020, CellChatDB v2, CellTalkDB, ConnectomeDB2025, Ding 2016, LIANA mouse consensus, NicheNet v1, Skelly 2018, Yuzwa 2016; FGF signalling; secreted signaling; inferred from the human pair; GrowthFactor; secreted ligand; curators' verdict: correct; PMID 4393358, 16597617, 14732692, 21894939, 24509440, 10574949
- Fgfr4 (Fibroblast growth factor receptor 4): listed by Baccin 2020, Cain 2020, CellChatDB v2, CellTalkDB, ConnectomeDB2025, Ding 2016, LIANA mouse consensus, NicheNet v1, Skelly 2018, Yuzwa 2016; FGF signalling; secreted signaling; GrowthFactor; secreted ligand; curators' verdict: correct; PMID 4393358, 29812912, 16597617, 10336501, 10736564, 22442730, 8663044
- Nrp1 (Neuropilin-1): listed by Baccin 2020, Cain 2020, CellTalkDB, ConnectomeDB2025, LIANA mouse consensus, NicheNet v1, OmniPath ligrecextra, Skelly 2018; inferred from the human pair; predicted; GrowthFactor; secreted ligand; curators' verdict: correct; PMID 22948112, 15695515
- Cd44 (CD44 antigen): listed by Baccin 2020, Cain 2020, CellTalkDB, ConnectomeDB2025, LIANA mouse consensus, Skelly 2018; inferred from the human pair; GrowthFactor; secreted ligand; curators' verdict: scavenger; PMID 29812912
- Egfr (Epidermal growth factor receptor): listed by Cain 2020, LIANA mouse consensus, OmniPath ligrecextra, Skelly 2018; stimulation; PMID 32196115
- Fgfrl1 (Fibroblast growth factor receptor-like 1): listed by Cain 2020, LIANA mouse consensus, OmniPath ligrecextra, Skelly 2018; PMID 32196115
- Cspg4 (Chondroitin sulfate proteoglycan 4): listed by ConnectomeDB2025, LIANA mouse consensus; inferred from the human pair; PMID 29812912
- Itgb3 (Integrin beta-3): listed by ConnectomeDB2025, LIANA mouse consensus; inferred from the human pair; PMID 18441324, 20422052
- Sdc2 (Syndecan-2): listed by ConnectomeDB2025, NicheNet v1; inferred from the human pair; predicted; PMID 7524669
- Tgfbr3 (Transforming growth factor beta receptor type 3): listed by LIANA mouse consensus, NicheNet v1; predicted
- A0A0J9YUX1: listed by OmniPath ligrecextra; stimulation; PMID 10574949, 22244757, 16597617, 17145710, 25772309, 9045692, 14732692, 22298955, 8576175, 22955284
- A0A0R4IZY3: listed by OmniPath ligrecextra; stimulation; PMID 10336501, 10736564, 16597617, 1709094, 33961781, 25772309, 8663044, 25241761, 7680645, 11714710, 1385111
- A2APM2: listed by OmniPath ligrecextra; PMID 29812912
- Csnk2a1 (Casein kinase II subunit alpha): listed by Ding 2016
- Csnk2a2 (Casein kinase II subunit alpha'): listed by Ding 2016
- Csnk2b (Casein kinase II subunit beta): listed by Ding 2016
- E9QK53: listed by OmniPath ligrecextra; stimulation; PMID 10618369, 8663044, 11069186, 16597617, 7499435, 25241761, 17145710, 21071413, 33961781, 25772309, 10339576, 23597563, 14732692, 8576175, 11714710, 1697263, 22955284, 23331499, 22057274
- Gpc1 (Glypican-1): listed by NicheNet v1; predicted
- Gpc6 (Glypican-6): listed by NicheNet v1; predicted
- Itgav (Integrin alpha-V): listed by ConnectomeDB2025; inferred from the human pair; PMID 18441324
- Pik3cb (Phosphatidylinositol 4,5-bisphosphate 3-kinase catalytic subunit beta isoform): listed by NicheNet v1; predicted
- Sdc4 (Syndecan-4): listed by NicheNet v1; predicted
- Sphk1 (Sphingosine kinase 1): listed by NicheNet v1; predicted